An enzyme

[Reaction]
  2'-deamino-2'-hydroxyneamine + 2-oxoglutarate = 2'-deamino-2'-hydroxy-6'-dehydroparomamine + L-glutamate

[Reactions in KEGG]
  Kanamycin A + 2-Oxoglutarate <=> 6'-Oxokanamycin X + L-Glutamate (R11269)
  Kanamycin B + 2-Oxoglutarate <=> 6'-Oxokanamycin C + L-Glutamate (R11270)
  2'-Deamino-2'-hydroxyneamine + 2-Oxoglutarate <=> 2'-Deamino-2'-hydroxy-6'-dehydroparomamine + L-Glutamate (R10094)

[Substrates]
  2'-deamino-2'-hydroxyneamine; 2-oxoglutarate

[Products]
  2'-deamino-2'-hydroxy-6'-dehydroparomamine; L-glutamate

[Pathways]
  Neomycin, kanamycin and gentamicin biosynthesis (map00524)
  Biosynthesis of secondary metabolites (map01110)

This enzyme is 2'-deamino-2'-hydroxyneamine transaminase.
EC 2.6.1.94
Class: Transferases > Transferring nitrogenous groups > Transaminases
Systematic name: 2'-deamino-2'-hydroxyneamine:2-oxoglutarate aminotransferase
Also called: kacL (gene name)

[Comment]
  The reaction occurs in vivo in the opposite direction. Involved in the biosynthetic pathway of kanamycin A and kanamycin D. The enzyme, characterized from the bacterium Streptomyces kanamyceticus, can also catalyse EC 2.6.1.93, neamine transaminase.

[Orthologs]
  neamine transaminase / 2'-deamino-2'-hydroxyneamine transaminase (kacL, K20568)

[History]
  EC 2.6.1.94 created 2012

[References]
  Park JW et al. Discovery of parallel pathways of kanamycin biosynthesis allows antibiotic manipulation. Nat Chem Biol 7:843-52 (2011) PMID:21983602
